# C1a-C1b:*-O1a:C5a-C5a; C1b-C1b:C1c+*-*+C1c:O2b-O2b; C1c-C1c:C1b+*-*+C1c:C5a+O1a-C5a+O1a
KEGG reaction class RC01815 (atom-type changes at the reaction centre, the different atoms and the matched atoms)

Substrate-product pairs
- D-Ribulose 5-phosphate / L-3,4-Dihydroxybutan-2-one 4-phosphate

Reactions
- D-Ribulose 5-phosphate <=> L-3,4-Dihydroxybutan-2-one 4-phosphate + Formate (R07281)

Pathways
- Riboflavin metabolism (rn00740)
- Metabolic pathways (rn01100)
- Biosynthesis of secondary metabolites (rn01110)
- Biosynthesis of cofactors (rn01240)

Orthologs
- 3,4-dihydroxy 2-butanone 4-phosphate synthase [EC:4.1.99.12] (K02858)
- 3,4-dihydroxy 2-butanone 4-phosphate synthase / GTP cyclohydrolase II [EC:4.1.99.12 3.5.4.25] (K14652)
